Reaction class: C5a-C5a:N1b+*-*+S2a:C8y+O5a-C8y+O5a
KEGG reaction class RC02865 (atom-type changes at the reaction centre, the different atoms and the matched atoms)

Substrate-product pairs
- Benzoyl-CoA / Hippurate

Reactions
- Benzoyl-CoA + Glycine <=> CoA + Hippurate (R02452)

Orthologs
- glycine N-acyltransferase / glycine N-benzoyltransferase [EC:2.3.1.13 2.3.1.71] (K00628)
